peptide histidine valine 42
Homo sapiens, Comparative Toxicogenomics Database, MeSH C053900

Effects on cell and tissue processes:
- Atenolol inhibits the reaction [peptide histidine valine 42 results in increased regulation of heart rate], in Cardiovascular System (PMID 2171046)
- peptide histidine valine 42 results in increased regulation of heart rate, in Cardiovascular System (PMID 2171046)
